Curated chemical-gene interactions, Comparative Toxicogenomics Database
Organism: Sus scrofa

The compound results in decreased expression of mRNA:
- ABI3BP, BMP4, C7, CA12, CALCOCO1, CCR2, CD3E, CPT1A, CXCL10, CXCL11, CXCL14, CXCL9, CYP1A1, CYP1B1, DAB2IP, DCUN1D1, DDX20, DMGDH, DOCK2, DUOX2, F12, FAM177A1, FAM180B, FCGR1A, GZMA, HPGD, ITPKB, KDM5C, LAX1, MBNL2, MTHFD1L, MYBBP1A, NACC1, NEURL1, NFIX, P4HA1, PCYT1A, PRAP1, PTPRC, RASL12, RBL2, RBPJ, RFC1, SCD, SFRP2, SFRP4, SLC13A4, SLC46A3, SLC7A8, SLC9A3, SLIT2, SORCS2, TCEAL2, TTC31, VPS36, WAPL, YWHAZ, ZNF24, ZNF436 (PMID 34389318)

The compound results in increased expression of mRNA:
- ALB, ANKS1A, APOB, APOC3, APOH, ASRGL1, ATF3, AVP, BPI, BTG2, CARNS1, CCDC158, CCL16, CYP2C49, CYP2E1, CYP3A39, DCAF8, DUSP1, EGR1, FGA, FGB, FGG, FNIP1, FOS, FOSB, FOXJ1, GORASP1, GPR182, HNF4G, HPX, IL4R, KCNAB1, KCNK5, KDM5A, KIF20A, KRAS, MTRR, NCOA1, NR4A1, NR4A2, NREP, RALB, RBP4, SAL1, SLC22A7, SLC25A12, SLC47A1, SOD3, SRD5A2, ST3GAL6, TMEM33, TRAK2, VTN, ZNF79 (PMID 34389318)

Effects on cell and tissue processes:
- the compound results in decreased creatinine metabolic process, in Serum (PMID 34389318)
- [the compound results in decreased creatinine metabolic process] which results in increased abundance of Creatinine, in Serum (PMID 34389318)
- the compound results in increased glutathione metabolic process, in Kidney (PMID 34389318)
- [the compound results in increased glutathione metabolic process] which results in decreased abundance of Glutathione, in Kidney (PMID 34389318)
- the compound results in increased lipid oxidation, in Kidney (PMID 34389318)
- [the compound results in increased lipid oxidation] which results in increased abundance of Malondialdehyde, in Kidney (PMID 34389318)
- the compound results in increased negative regulation of glutathione peroxidase activity, in Kidney (PMID 34389318)
- the compound results in increased negative regulation of superoxide dismutase activity, in Kidney (PMID 34389318)
- the compound results in decreased urate metabolic process, in Serum (PMID 34389318)
- [the compound results in decreased urate metabolic process] which results in increased abundance of Urea, in Serum (PMID 34389318)
- [the compound results in decreased urate metabolic process] which results in increased abundance of Uric Acid, in Serum (PMID 34389318)

Compound: Ammonia (MeSH D000641)
